Organism: Streptococcus equi subsp. zooepidemicus MGCS10565
Source: RegPrecise 3
Regulator type: Transcription factor
Regulation mode: repressor
Size: 3 genes in 3 operons
Method: comparative genomics reconstruction; positions are relative to the first gene's start codon

Regulated operons:
- nagB. Sites: TAATTGGTATATACCATATA at -63 (score 6.4); CAAAAGGTCTATACCAATCA at -34 (score 5.3). Genes: nagB (Sez_0658): Glucosamine-6-phosphate deaminase (EC 3.5.99.6).
- nagA. Site: GGACTGGTATATACCATTTA at -68 (score 5.4). Genes: nagA (Sez_0477): N-acetylglucosamine-6-phosphate deacetylase (EC 3.5.1.25).
- glmS. Sites: AAATATGACTATACCAATTT at -148 (score 5.7); ATATCTGACTATACCAATTA at -69 (score 5.3). Genes: glmS (Sez_0884): Glucosamine--fructose-6-phosphate aminotransferase [isomerizing] (EC 2.6.1.16).

Regulon: NagR regulon
Biological process: N-acetylglucosamine utilization
Effector: N-acetylglucosamine-6-phosphate
Regulator family: GntR/Others
Regulator locus tag: Sez_1012
Regulog: NagR - Streptococcaceae
